Possible Homo sapiens genes, matched automatically to the figure's text: BMP2, CNTF, LIF, LIFR, NFIA, SOX9

Caption: Neural stem cells (NSCs) express astrocytic genes in response to several signaling molecules, including bone morphogenic protein (BMP) families, the leukemia inhibitory factor/ciliary neurotrophic factor (LIF/CNTF), and Notch pathway. BMPs signal primarily through SMAD, whereas LIF/CNTF activates the JAK/STAT pathways. The active SMAD–STAT complex bridged by p300 goes directly into the nucleus, binds to the promoter, and activates astrocytic genes such as GFAP and S100. Another important pathway that regulates astrocytogenesis is the Notch pathway. Notch ligands will activate Notch receptors and activate the expression of Hes genes, Hes1/5. Hes1, Hes5, and activated forms of Notch receptors induce the expression of astrocytic genes and glial promoting transcription factor nuclear factor-I A (NFIA). In early development, a pre-formed gliogenic loop serves to facilitate the association between sex-determining region Y-box 9 (Sox9) and brain-specific homeobox/POU domain protein 2 (Brn2), which also drives expression of NFIA. NFIA is both necessary and sufficient for the induction of astrocytic genes.
Paper: Astrocytogenesis: where, when, and how. Ekin Su Akdemir, et al. F1000Res. 2020;9:F1000 Faculty Rev-233. PMC7122459, F1
Pathway figure: Molecular signaling pathways involved in astrocytogenesis
